MNXR137705: F420-Reducing Hydrogenase

Reaction: oxidized coenzyme F420-2 (MNXM1364226) = Coenzyme ferredoxin 420-2 (reduced) (MNXM89983)
Not balanced or not checked.
Compounds:
- oxidized coenzyme F420-2 (MNXM1364226; chebi:57922), C29H31N5O18P, charge -5, SMILES C[C@H](OP(=O)([O-])OC[C@@H](O)[C@@H](O)[C@@H](O)CN1C2=CC(O)=CC=C2C=C2C(=O)[N-]C(=O)N=C21)C(=O)N[C@@H](CCC(=O)N[C@@H](CCC(=O)[O-])C(=O)[O-])C(=O)[O-]
- Coenzyme ferredoxin 420-2 (reduced) (MNXM89983; biggM:f420_2h2)

The same reaction in each source database:
- ModelSEED rxn13767 (F420-Reducing Hydrogenase): 2 H+ + coenzyme ferredoxin 420-2 (oxidized) = coenzyme ferredoxin 420-2 (reduced)
